Organism: Homo sapiens

Causal relations, from stimulus to outcome:
1. NfKb-p65/p50 (complex) up-regulates Immune_response (phenotype) (indirect).
  Evidence (PMID 12692549; Homo sapiens): The transcription factors interferon regulatory factor 3 (IRF3) and NF-B are required for the expression of many genes involved in the innate immune response.
2. NfKb-p65/p50 (complex) increases the expression of IL1B by transcriptional regulation (indirect).
  Evidence (PMID 20219869; Homo sapiens, skeletal muscle): Once in the nucleus, NF-kB can induce the transcription of iNOS, TNF-alpha, and IL-1, which may then promote further NF-kB activation, as well as elevate the expression of other inflammatory mediators such as CCL2 and IL-6.
3. NfKb-p65/p50 (complex) up-regulates the quantity of IL1B by transcriptional regulation.
  Evidence (PMID 8021507; Homo sapiens, U-937 cell): In these studies, we show that NF-kappa B induces transcription from the human pro-IL-1 beta (IL-1 beta) gene.
4. NfKb-p65/p50 (complex) up-regulates CCL2 by transcriptional regulation (indirect).
  Evidence (PMID 20086235; Homo sapiens, macrophage): Both NF-κBs bind to a conserved DNA motif (80) that is found in numerous IL-1–responsive genes, in particular the ones encoding IκBα (81), IL-6 (82), IL-8 (18, 83,84), monocyte chemoattractant protein 1 (MCP1) (28), and cyclooxygenase 2 (COX2)
5. IKK-complex (complex: IKBKB, CHUK, IKBKG) down-regulates IKK-complex (complex) by phosphorylation.
  Evidence (PMID 10195894; Homo sapiens): Once activated, ikkbeta autophosphorylated at a carboxyl-terminal serine cluster. Such phosphorylation decreased ikk activity and may prevent prolonged activation of the inflammatory response
6. IKK-complex (complex) up-regulates NfKb-p65/p50 (complex) by phosphorylation.
  Evidence (PMID 15489227; Homo sapiens): Chromatographic fractionation of cell extracts allowed the identification of two distinct enzymatic activities phosphorylating ser-536. Peak 1 represents an unknown kinase, whereas peak 2 contained ikkalpha, ikkbeta, ikkepsilon, and tbk1. collectively, our results provide evidence for at least five kinases that converge on ser-536 of p65 and a novel function for this phosphorylation site in the recruitment of components of the basal transcriptional machinery to the interleukin-8 promoter.
  Evidence (PMID 19609947; Homo sapiens, HEK-293 cell): Our data suggest that the stimulation of nfkb by akt is dependent on the phosphorylation of p65 at s534, mediated by ikk (ikb kinase) alfa and beta.
7. NLRP3 inflammasome (complex: CASP1, NLRP3, PYCARD) up-regulates Inflammation (phenotype) (indirect).
  Evidence (PMID 32133002; Homo sapiens): Both the NLRP3 inflammasome activation and the subsequent inflammation play significant roles in defending against viral infections. However, aberrant NLRP3 inflammasome activation or chronic inflammation can also lead to severe pathological injury. Accordingly, activation of the NLRP3 inflammasome and its associated inflammation is a double-edged sword for host to defense viral infection. Modulating the NLRP3 inflammasome activity can prove to be a promising strategy for the intervention of viral diseases.
8. NLRP3 inflammasome (complex) up-regulates the activity of Caspase 1 complex (complex) by cleavage.
  Evidence (PMID 30288079): Canonical inflammasomes form activation platforms for caspase-1. Their assembly depends on some dedicated cytosolic PRRs from the nucleotide-binding domain leucin-rich repeat (NLR) family including NLR and pyrin domain containing receptor 1 (NLRP1), NLRP3, and NLR and caspase recruitment domain containing receptor 4 (NLRC4); the AIM2-like receptors (ALR) family including absent in melanoma 2 (AIM2); or the tripartite motif (TRIM) family including pyrin.
9. IFNAR (complex: IFNAR1, IFNAR2) increases the expression of CCL2 (indirect).
  Evidence (PMID 32283152; Mus musculus): The rapid replication of SARS-CoV in BALB/c mice induces the delayed release of IFN-α/β, which is accompanied by the influx of many pathogenic inflammatory mononuclear macrophages. The accumulated mononuclear macrophages receive activating signals through the IFN-α/β receptors on their surface and produce more monocyte chemoattractants (such as CCL2, CCL7, and CCL12), resulting in the further accumulation of mononuclear macrophages.
10. IFNAR (complex) up-regulates the activity of PI3K (complex) by binding.
  Evidence (PMID 21631354; Homo sapiens): These results indicate that NF-κB activation by IFN via the PI3K pathway is distinct from the ISRE-driven mechanism in regulating gene expression. Activation of PI3K/AKT by IFN has also been described through the insulin receptor substrate 1 (Uddin and others 1997) and through the direct interaction of PI3K with IFNAR1, which also leads to induction of NF-κB activity
11. IFNAR (complex) up-regulates the activity of JAK1 by binding.
  Evidence (PMID 15120645; Homo sapiens): Despite signaling through distinct receptor complexes, type I IFNs and IFN-lambda activate similar signaling events and biological activities, consistent with their common ability to mediate an antiviral state in cells (Fig. 6). In both cases, receptor engagement leads via the activation of the Jak kinases Jak1 and Tyk2 to the activation of the IFN-stimulated gene factor 3 (ISGF3) transcription complex, composed of latent transcriptional factors of the Signal Transducers and Activators of Transcription (STAT) family, Stat1 and Stat2, and of the interferon regulatory factor (IRF) IRF9 (ISGF3g or p48).
12. IFNAR (complex) up-regulates the activity of TYK2 by binding.
  Evidence (PMID 15120645; Homo sapiens): Despite signaling through distinct receptor complexes, type I IFNs and IFN-lambda activate similar signaling events and biological activities, consistent with their common ability to mediate an antiviral state in cells (Fig. 6). In both cases, receptor engagement leads via the activation of the Jak kinases Jak1 and Tyk2 to the activation of the IFN-stimulated gene factor 3 (ISGF3) transcription complex, composed of latent transcriptional factors of the Signal Transducers and Activators of Transcription (STAT) family, Stat1 and Stat2, and of the interferon regulatory factor (IRF) IRF9 (ISGF3g or p48).
13. TLRs (protein family: TLR4, TLR3, TLR5, TLR2, TLR1, TLR10, TLR9, TLR8, TLR7, TLR6) up-regulates the activity of TLRs (protein family) by binding.
  Evidence (PMID 24352680; Homo sapiens): Upon activation, tlrs hetero- or homodimerize inducing the recruitment of adaptor proteins via the cytoplasmic tir domain
14. TLRs (protein family) up-regulates Immune_response (phenotype) (indirect).
  Evidence (PMID 20404851; Homo sapiens): The negative regulation of TLR-induced responses is important for sup- pressing inflammation and deleterious immune responses.
15. TLRs (protein family) up-regulates the activity of MYD88 by binding.
  Evidence (PMID 22664090; Mus musculus): To initiate the innate immune response, Toll-like receptors (TLRs) associate with cytoplasmic adaptor proteins through TIR (Toll/interleukin-1 receptor) domain interactions. The four principal signaling adaptor proteins include MyD88, MAL, TRIF and TRAM, and the fifth protein SARM, involved in negative regulation of TLR pathways, is usually considered a part of the TIR domain-containing adaptor protein group
16. TLRs (protein family) up-regulates the activity of TICAM1 by binding.
  Evidence (PMID 22664090; Mus musculus): To initiate the innate immune response, Toll-like receptors (TLRs) associate with cytoplasmic adaptor proteins through TIR (Toll/interleukin-1 receptor) domain interactions. The four principal signaling adaptor proteins include MyD88, MAL, TRIF and TRAM, and the fifth protein SARM, involved in negative regulation of TLR pathways, is usually considered a part of the TIR domain-containing adaptor protein group
17. AKT (protein family: AKT1, AKT2, AKT3) up-regulates IKK-complex (complex) by phosphorylation.
  Evidence (PMID 19609947; Homo sapiens, thymoma cell): Although there are likely to be multiple levels of crosstalk between the pi3k-akt and nf-kb pathways, one mechanism has been attributed to direct phosphorylation of the amino acid residue t23 on ikb kinase alfa (ikkalfa) by akt, thereby leading to activation of this kinase upstream of nf-kb akt mediates ikkalpha phosphorylation at threonine 23 akt transiently associates in vivo with ikk and induces ikk activation. Akt mediates ikkalfa phosphorylation at threonine 23.Akt phosphorylates ikkalpha on t23, and this phosphorylation event is a prerequisite for the phosphorylation of p65 at s534 by ikkalpha and beta
18. Interferon-type-I (protein family: IFNA1, IFNA2, IFNA10, IFNA7, IFNA21, IFNA5, IFNA14, IFNA17, IFNB1, IFNW1, IFNA6, IFNA4, IFNA16, IFNA8, IFNK) up-regulates the activity of IFNAR (complex) by binding.
  Evidence (PMID 11278538; Homo sapiens): Interferons have antiviral, antigrowth and immunomodulatory effects. The human type I interferons, IFN-alpha, IFN-beta, and IFN-omega, induce somewhat different cellular effects but act through a common receptor complex, IFNAR, composed of subunits IFNAR-1 and IFNAR-2. Human IFNAR-2 binds all type I IFNs but with lower affinity and different specificity than the IFNAR complex. Human IFNAR-1 has low intrinsic binding of human IFNs but strongly affects the affinity and differential ligand specificity of the IFNAR complex.
19. MAP3K7 (Mitogen-activated protein kinase kinase kinase 7) up-regulates the activity of IKK-complex (complex) by phosphorylation.
  Evidence (PMID 21232017; Homo sapiens): Tak1 become activated and then phosphorilates and activates ikk2 whic in turn now phosphorylates ikba, marking it for k48-ubiquitination and proteasomal degradation.
  Evidence (PMID 21133840; Homo sapiens): RIP-1 recruitment of MEKK-3 and transforming growth factor-beta (TGFbeta)-activated kinase (TAK1) subsequently activates the IKK (inhibitor of κB kinase) complex
20. MAP3K7 up-regulates IKK-complex (complex) by phosphorylation.
  Evidence (PMID 11460167; Homo sapiens): Tak1 kinase complex phosphorylates and activates ikk in a manner that depends on traf6 and ubc13-uev1a
21. MAP3K7 up-regulates the activity of NfKb-p65/p50 (complex) (indirect).
  Evidence (PMID 9480845; Homo sapiens): Overexpression of tak1 together with its activator protein, tak1 binding protein 1 (tab1), induced the nuclear translocation of nf-kappa b p50/p65 heterodimer accompanied by the degradation of i kappa b alpha and i kappa b beta, and the expression of kappa b-dependent reporter gene...[]...These Results suggest that tak1 induces nf-kappa b activation through a novel nik-independent signaling pathway
22. MAP3K7 up-regulates the activity of MAP3K7 by phosphorylation at Ser192 (HMTNNKGsAAWMAPE), Thr178 (LKICDFGtACDIQTH), Thr184 (GTACDIQtHMTNNKG), Thr187 (CDIQTHMtNNKGSAA).
  Evidence (PMID 10702308; Homo sapiens): A mutant of TAK1 that lacks kinase activity is not phosphorylated either following IL-1 treatment or when coexpressed with TAB1, indicating that TAK1 phosphorylation is due to autophosphorylation. Furthermore, mutation to alanine of a conserved serine residue (Ser-192) in the activation loop between kinase domains VII and VIII abolishes both phosphorylation and activation of TAK1. These results suggest that IL-1 and ectopic expression of TAB1 both activate TAK1 via autophosphorylation of Ser-192.
  Evidence (PMID 20538596; in vitro): Analyses of phosphorylation site mutants of the activation segment indicate that autophosphorylation of Ser-192 precedes TAB1 phosphorylation and is followed by sequential phosphorylation of Thr-178, Thr-187, and finally Thr-184. Finally, we present a model for the chronological order of events governing TAB1-induced TAK1 autoactivation.
23. IL1B (Interleukin-1 beta) up-regulates Immune_response (phenotype) (indirect).
  Evidence (PMID 32283152; Homo sapiens): High levels of expression of IL-1B, IFN-γ, IP-10, and monocyte chemoattractant protein 1 (MCP-1) have been detected in patients with COVID-19. These inflammatory cytokines may activate the T-helper type 1 (Th1) cell response. Th1 activation is a key event in the activation of specific immunity.
24. CCL2 (C-C motif chemokine 2) up-regulates Immune_response (phenotype) (indirect).
  Evidence (PMID 32283152; Homo sapiens): High levels of expression of IL-1B, IFN-γ, IP-10, and monocyte chemoattractant protein 1 (MCP-1) have been detected in patients with COVID-19. These inflammatory cytokines may activate the T-helper type 1 (Th1) cell response. Th1 activation is a key event in the activation of specific immunity.
25. CCL2 up-regulates Inflammation (phenotype) (indirect).
  Evidence (PMID 32446778; Homo sapiens): In this scenario,the release by immune effector cells of large amounts of pro-in-flammatory cytokines (IFNα, IFNγ, IL-1β, IL-6, IL-12, IL-18, IL-33,TNFα, TGFβ) and chemokines (CXCL10, CXCL8, CXCL9, CCL2, CCL3,CCL5) precipitates and sustains the aberrant systemic inflammatory response.
26. JAK1 (Tyrosine-protein kinase JAK1) up-regulates TYK2 by phosphorylation at Tyr1054 (AVPEGHEyYRVREDG), Tyr1055 (VPEGHEYyRVREDGD).
  Evidence (PMID 30029643; Homo sapiens, keratinocyte): Since Jak-STAT pathway primarily activated in IL-15-me- diated cell proliferation, we tested whether it is also participates in IL-15-mediated proliferation of FAPs. Interestingly, we found the expression of phospho-Jak3 and phospho-Tyk2, as well as their downstream, phospho- STAT3 and phospho-STAT5, was significantly upregulated
  Evidence (PMID 8702790; Homo sapiens): These results indicate that tyk2 is activated by phosphorylation on tyr-1054 and/or tyr-1055 and that this phosphorylation requires another kinase, most likely jak1.
27. JAK1 up-regulates the activity of RIPK1 by phosphorylation at Tyr384 (KLQDEANyHLYGSRM).
  Evidence (PMID 36329033; Homo sapiens): In addition , our results suggest JAK1 could be recruited to TNF-RSC to modulate RIPK1 activity . In this study, we show that non-receptor tyrosine kinases JAK1 and SRC could phosphorylate RIPK1 on tyrosine 384 (Y384) in human RIPK1 (Y383 in mouse RIPK1), and serve as essential regulators of RIPK1 in the TNFR1 signaling pathway.
28. JAK1 up-regulates the activity of ISGF3 complex (complex) by phosphorylation.
  Evidence (PMID 15120645; Homo sapiens): Despite signaling through distinct receptor complexes, type I IFNs and IFN-lambda activate similar signaling events and biological activities, consistent with their common ability to mediate an antiviral state in cells (Fig. 6). In both cases, receptor engagement leads via the activation of the Jak kinases Jak1 and Tyk2 to the activation of the IFN-stimulated gene factor 3 (ISGF3) transcription complex, composed of latent transcriptional factors of the Signal Transducers and Activators of Transcription (STAT) family, Stat1 and Stat2, and of the interferon regulatory factor (IRF) IRF9 (ISGF3g or p48).
29. TYK2 (Non-receptor tyrosine-protein kinase TYK2) up-regulates the activity of TYK2 by phosphorylation at Tyr1054 (AVPEGHEyYRVREDG), Tyr1055 (VPEGHEYyRVREDGD).
  Evidence (PMID 8702790; Homo sapiens, fibroblast): These results indicate that tyk2 is activated by phosphorylation on tyr-1054 and/or tyr-1055The K930R mutant, bearing a mutation in the ATP binding site, is catalytically inactive (Fig. 3B, lanes 5 and 6). This protein is not basally phosphorylated, while the wt and the Y1054F/Y1055F proteins are (Fig. 3A), suggesting that autophosphorylation is responsible for the basal level of phosphorylation.
30. TYK2 up-regulates the activity of ISGF3 complex (complex) by phosphorylation.
  Evidence (PMID 15120645; Homo sapiens): Despite signaling through distinct receptor complexes, type I IFNs and IFN-lambda activate similar signaling events and biological activities, consistent with their common ability to mediate an antiviral state in cells (Fig. 6). In both cases, receptor engagement leads via the activation of the Jak kinases Jak1 and Tyk2 to the activation of the IFN-stimulated gene factor 3 (ISGF3) transcription complex, composed of latent transcriptional factors of the Signal Transducers and Activators of Transcription (STAT) family, Stat1 and Stat2, and of the interferon regulatory factor (IRF) IRF9 (ISGF3g or p48).
31. RIPK1 (Receptor-interacting serine/threonine-protein kinase 1) up-regulates the activity of IKK-complex (complex) by binding.
  Evidence (PMID 10795740; Mus musculus, fibroblast): We found that TNF-R1-mediated IKK activation requires both RIP and TRAF2 proteins. Although TRAF2 or RIP can be independently recruited to the TNF-R1 complex, neither one of them alone is capable of transducing the TNF signal that leads to IKK activation
32. RIPK1 up-regulates the activity of TRAF6 by binding.
  Evidence (PMID 20404851; Homo sapiens): Collectively, TRIF forms a multiprotein signaling complex along with TRAF6, TRADD, Pellino-1 and RIP1 for the activation of TAK1, which in turn activates the NF-_B and MAPK pathways.
33. RIPK1 up-regulates the activity of TBK1 by phosphorylation.
  Evidence (PMID 36198273; Homo sapiens): Additionally, RIPK1-dependent hyper-phosphorylation of TBK1 in Casp8 Ripk3 cells occurred during MNV-1 infection (Figure 4F). RIPK1 and its kinase activity were required to promote increased TBK1 phosphorylation in the absence of caspase-8 (Figure 3E), suggesting that RIPK1 may promote TBK1 activation.
34. RIPK1 up-regulates the activity of MAP3K7 by binding.
  Evidence (PMID 21133840; Homo sapiens): RIP-1 recruitment of MEKK-3 and transforming growth factor-beta (TGFbeta)-activated kinase (TAK1) subsequently activates the IKK (inhibitor of κB kinase) complex
35. RIPK1 up-regulates the activity of RIPK1 by phosphorylation at Ser161 (IADLGLAsFKMWSKL), Ser20 (KSSDFLEsAELDSGG), Ser14 (LNVIKMKsSDFLESA), Ser15 (NVIKMKSsDFLESAE), Ser166 (LASFKMWsKLNNEEH).
  Evidence (PMID 18408713; in vitro): These data suggest that Ser14/15, Ser20, Ser161 and Ser166 represent autophosphorylation sites in vitro, detected in the RIP1 kinase assay (Fig. 1)
36. TICAM1 (TIR domain-containing adapter molecule 1) up-regulates the activity of TBK1 by binding.
  Evidence (PMID 14530355; Homo sapiens, HEK-293 cell): Toll/il-1 receptor domain-containing adaptor inducing ifn-beta (trif) associates with tnf receptor-associated factor 6 and tank-binding kinase 1, and activates two distinct transcription factors, nf-kappa b and ifn-regulatory factor-3, in the toll-like receptor signaling
37. TICAM1 up-regulates the activity of RIPK1 by binding.
  Evidence (PMID 20404851; Homo sapiens): TRIF also recruits the adaptor RIP1 through the distinct RIP homotypic interaction motif. RIP1 undergoes K63-linked polyubiquitination after stimulation by TLR3 agonists, and this modification is required for NF-_B activation.
38. MYD88 (Myeloid differentiation primary response protein MyD88) up-regulates the activity of TRAF6 by binding.
  Evidence (PMID 28404732; Homo sapiens): In innate immunity, nearly all Toll-like receptors (TLRs), as well as the receptors of the interleukin 1 (IL-1) family of cytokines, initiate signaling by recruiting the adaptor protein MyD88. This is followed by the interaction of IL-1-receptor (IL-R)-associated kinase 4 (IRAK4) with MyD88 and then the interaction of other IRAK family members with IRAK4, to form an oligomeric complex, termed the Myddosome (8, 9). IRAK1 and IRAK2 can then interact with TRAF6 (10, 11) and induce TRAF6 dimerization (12), which triggers the activation of its E3 ligase activity
39. MYD88 up-regulates the activity of TRAF3 by binding.
  Evidence (PMID 16306937; Mus musculus, myeloid cell line): Using MyD88 as a prototypical adaptor, we identified TNF receptor-associated factor 3 (TRAF3) as a new component of TIR signalling complexes that is recruited along with TRAF6.
40. PI3K (complex: PIK3R1, PIK3CA) up-regulates the activity of AKT (protein family) (indirect).
  Evidence (PMID 19573809; Homo sapiens, breast cancer cell): However, here we show through phosphoprotein profiling and functional genomic studies that many PIK3CA mutant cancer cell lines and human breast tumors exhibit only minimal AKT activation and a diminished reliance on AKT for anchorage-independent growth
  Evidence (PMID 12167717; Homo sapiens): PKB induction requires phosphorylation of two critical residues, threonine 308 in the activation loop and serine 473 near the carboxyl terminus. Membrane localization of PKB was found to be a primary determinant of serine 473 phosphorylation. PI3K activity was equally important for promoting phosphorylation of serine 473,
41. PI3K (complex) up-regulates the activity of AKT (protein family) by phosphorylation.
  Evidence (PMID 15526160; Homo sapiens): C-Kit promotes survival via PI3-kinase-dependent activation of Akt and phosphorylation of Bad, a pro-apoptotic molecule, at S136 in vivo.
42. Caspase 1 complex (complex: CASP1) up-regulates the activity of IL1B by cleavage at Asp27 (DDLFFEAdGPKQMKC), Asp116 (DNEAYVHdAPVRSLN).
  Evidence (PMID 1919001; in vitro): IL-1 converting enzyme (ICE) specifically cleaves the human IL-1 beta precursor at two sequence-related sites: Asp27-Gly28 (site 1) and Asp116-Ala117 (site 2). Cleavage at Asp116-Ala117 results in the generation of mature, biologically active IL-1 beta.
43. Caspase 1 complex (complex) up-regulates the activity of IL18 by cleavage at Asp36 (DDENLESdYFGKLES).
  Evidence (PMID 9334240; Homo sapiens, THP-1 cell): We also found two precursor hIL-18 (prohIL-18)-processing activities in the cytosol of THP.1 cells. These activities were blocked separately by the caspase inhibitors Ac-YVAD-CHO and Ac-DEVD-CHO. Further analyses of the partially purified enzymes revealed that one is caspase-1, which cleaves prohIL-18 at the Asp36-Tyr37 site to generate the mature hIL-18, and the other is caspase-3, which cleaves both precursor and mature hIL-18 at Asp71-Ser72 and Asp76-Asn77 to generate biologically inactive products.
44. ISGF3 complex (complex: STAT1, STAT2, IRF9) increases the expression of EIF2AK2 by transcriptional regulation (indirect).
  Evidence (PMID 27712625; Homo sapiens): The activated kinases then phosphorylate the signal transducers and transcription factors STAT1 and STAT2, which form a complex with IRF9 (ISGF3) that enters the nucleus to transactivate promoters of an antiviral gene expression program. Genes that are specifically upregulated by IFNs are collectively called ISGs (IFN-stimulated genes). The kinase PKR is an ISG product acting as a signaling PRR on one hand (see earlier), but its main function in antiviral defense is the inhibition of protein synthesis.PKR has a broad antiviral spectrum.
45. EIF2AK2 (Interferon-induced, double-stranded RNA-activated protein kinase) up-regulates the activity of NLRP3 inflammasome (complex) by binding.
  Evidence (PMID 22801494; Homo sapiens, HEK-293 cell): Here we identify a role for double-stranded RNA-dependent protein kinase (PKR, also known as EIF2AK2) in inflammasome activation. PKR physically interacts with several inflammasome components, including NOD-like receptor (NLR) family pyrin domain-containing 3 (NLRP3), NLRP1, NLR family CARD domain-containing protein 4 (NLRC4), absent in melanoma 2 (AIM2), and broadly regulates inflammasome activation.
46. EIF2AK2 up-regulates Immune_response (phenotype) (indirect).
  Evidence (PMID 27712625; Homo sapiens): The activated kinases then phosphorylate the signal transducers and transcription factors STAT1 and STAT2, which form a complex with IRF9 (ISGF3) that enters the nucleus to transactivate promoters of an antiviral gene expression program. Genes that are specifically upregulated by IFNs are collectively called ISGs (IFN-stimulated genes). The kinase PKR is an ISG product acting as a signaling PRR on one hand (see earlier), but its main function in antiviral defense is the inhibition of protein synthesis.PKR has a broad antiviral spectrum.
47. EIF2AK2 up-regulates EIF2AK2 by phosphorylation at Thr90 (SPLLLTTtNSSEGLS), Thr258 (DMKETKYtVDKRFGM), Ser83 (NKEKKAVsPLLLTTT), Thr89 (VSPLLLTtTNSSEGL), Thr88 (AVSPLLLtTTNSSEG), Ser242 (NQRKAKRsLAPRFDL), Thr255 (DLPDMKEtKYTVDKR).
  Evidence (PMID 11152499; Homo sapiens): Taken together, these results show that pkr is autophosphorylated on serine 83 and threonines 88, 89, and 90, that this autophosphorylation may enhance kinase activation, and that the inhibition of pkr by hcv e2 is not solely due to duplication of and competition with these autophosphorylation sites.
  Evidence (PMID 11152499; Homo sapiens): We previously identified four autophosphorylated amino acids and elucidated their participation in pkr activation.Replacement Of all four of these residues in pkr with alanines did not dramatically affect kinase activity in vitro or in yeast saccharomyces cerevisiae.However, when coupled with mutations of serine 242 and threonines 255 and 258 in the central region, these mutations increased pkr protein expression in mammalian cells, consistent with diminished kinase activity.
48. EIF2AK2 up-regulates the activity of EIF2AK2 by phosphorylation at Tyr101 (EGLSMGNyIGLINRI), Tyr293 (HRIDGKTyVIKRVKY), Tyr162 (QLAAKLAyLQILSEE), Thr446 (LKNDGKRtRSKGTLR), Thr451 (KRTRSKGtLRYMSPE).
  Evidence (PMID 16373505; in vitro): PKR autophosphorylates on Y101, Y162, and Y293 in vitro. Site-specific tyrosine phosphorylation is essential for efficient dsRNA-binding, dimerization, kinase activation and eIF2alpha phosphorylation of PKR.
  Evidence (PMID 11337501; Saccharomyces cerevisiae): Trans-autophosphorylation of Thr-446 and Thr-451 by the two kinase moieties in a PKR dimer. autophosphorylation in the activation loop would promote proper alignment of key catalytic residues, or the correct orientation of the two lobes of the PKR kinase domain, required for substrate binding or phosphoryl transfer
  Evidence (PMID 16373505; Homo sapiens, HT-1080 cell): PKR autophosphorylates on Y101, Y162, and Y293. The introduction of the Y293F mutation causes significant defects in PKR autophosphorylation and eIF2α phosphorylation, providing evidence for a critical function of this phosphorylated residue.
  Evidence (PMID 11337501; Homo sapiens, HeLa cell): Taken together, our findings support the idea that binding of pkr to dsrna increases autophosphorylation in the activation loop of the kinase domain (fig. 9). Because dsrna binding promotes dimerization, this would facilitate trans-autophosphorylation of thr-446 and thr-451 by the two kinase moieties in a pkr dimer
  Evidence (PMID 16373505; Homo sapiens, HT-1080 cell): PKR autophosphorylates on Y101, Y162, and Y293. unctional characterization of Y101F and Y162F mutants revealed that phosphorylation at these sites is needed for efficient dsRNA binding and kinase dimerization and activation.

Genes: 3a, 3b, 6, 8a, 8b, 9b, AKT1, AKT2, AKT3, CASP1, CCL2, CHUK, EIF2AK2, IFNA1, IFNA10, IFNA14, IFNA16, IFNA17, IFNA2, IFNA21, IFNA4, IFNA5, IFNA6, IFNA7, IFNA8, IFNAR1, IFNAR2, IFNB1, IFNK, IFNW1, IKBKB, IKBKG, IL18, IL1B, IRF3, IRF9, JAK1, KPNA2, M, MAP3K7, MYD88, N, NFKB1, NLRP3, PIK3CA, PIK3R1, PTGS2, PYCARD, RELA, RIPK1, S, STAT1, STAT2, TBK1, TICAM1, TLR1, TLR10, TLR2, TLR3, TLR4, TLR5, TLR6, TLR7, TLR8, TLR9, TNF, TRAF3, TRAF6, TYK2, rep

Pathway: SARS-CoV INFLAMMATORY RESPONSE (part 2 of 2)
SIGNOR pathway: SIGNOR-SCIRView